Automatic matches of the figure's words to Drosophila melanogaster gene names (unchecked): tai, He, ara, PGRP-SA, sd, cg, cact

Caption: Comparison of Toll and TLR pathways from shrimp (A), Drosophila (B), and Human (C). Homologies between signaling components are depicted by similar shapes and colors. In shrimp, there are two extracellular-signaling routes leading to Toll pathway activation. Considering that many Spätzle (Spz) genes from shrimp have been identified and are able to induce Toll-Dorsal-controlled AMPs, the extracellular cleavage of Spz mediated by protease cascades could be similar to those of Drosophila. In the immune responses to microbial recognition, the protease cascades lead to the activation of Spz-processing enzymes (SPEs) to cleave full length Spz. Upon proteolytical processing, the Spz prodomain is cleaved, exposing the C-terminal Spz parts that are critical for binding of Toll. Spz binding to the Toll receptor initiates intracellular signaling. In contrast, shrimp Tolls are able to sense and directly bind to some conserved motifs, such as PGN, LPS, and ODN, from microbes, which are similar to those of Human. Upon binding to these motifs, shrimp Tolls are activated and initiate intracellular signaling. In the intracellular-signaling event, signaling cascades of shrimp Toll pathways broadly resemble those of Drosophila. After Toll activation, the adaptor MyD88 builds a signaling complex with Tube and Pelle. The MyD88-Tube-Pelle complex in turn recruits other regulators, such as Pellino and TRAF6, which leads to the phosphorylation and degradation of Cactus and thereby releases Dorsal (and/or Dif in Drosophila) to translocate to the nucleus and activate transcription. In Human, there are MyD88-dependent and MyD88-independent signal-transduction events. The intracellular signaling of Human can lead to active NF-κB, AP-1 and IFN regulatory factor 3/7 (IRF3/7) for their nuclear translocation and subsequent transcriptional activation of target genes. Of note, Toll3 from L. vannamei and Toll2 from P. clarkii have been shown to activate IRF and ATF4, respectively, leading to transcriptional synthesis of some antiviral effectors, such as Vago4/5 and ALFs.
Paper: The Two NF-κB Pathways Regulating Bacterial and WSSV Infection of Shrimp. Chaozheng Li, et al. Front Immunol. 2019;10:1785. PMC6683665, F2
Pathway figure: Comparison of Toll and TLR pathways from shrimp (A), Drosophila (B), and Human (C)
